SLC2A4: pathway-derived functional interactions
Reactome functional interaction network. Organism: Homo sapiens.

SLC2A4 is acted on by [activation, same complex, shared input] VAMP2.
SLC2A4 is acted on by [activation, shared input] STX4.
SLC2A4 is acted on by [activation] ARF6, CALM3, PRKCI, PRKCZ, RHOQ, SFN, STXBP4, TRIP10, YWHAB, YWHAE, YWHAG, YWHAH, YWHAQ, YWHAZ.
SLC2A4 is acted on by [expression control] NFIC.
SLC2A4 is functionally linked, without direction, to [activation, inhibition] TBC1D4.
SLC2A4 is functionally linked, without direction, to [same complex, shared input] ACAP1, CLTC.
SLC2A4 is functionally linked, without direction, to [same complex] ASPSCR1, LNPEP.
SLC2A4 is functionally linked, without direction, to [shared input] SNAP23, STXBP3.
SLC2A4 is inhibited by (-) [inhibition] ASIP.